Proteins-With-N-Terminal-Asp (cpd29551) in ModelSEED biochemistry

formula C4H6NO3R, charge 0; SMILES *C(=O)[C@@H]([NH3+])CC(=O)[O-]

Synonyms: (2S)-2-ammonio-3-carboxylatopropanoyl; (2S)-2-azaniumyl-3-carboxylatopropanoyl; L-alpha-aspartyl group zwitterion; L-aspartyl group; L-aspartyl group zwitterion; a [protein] N-terminal L-aspartate; an N-terminal L-aspartyl-[protein]

MetaCyc Proteins-With-N-Terminal-Asp; ChEBI 64720

Formed in:
- H2O + N-terminal-asparagine <=> NH3 + Proteins-With-N-Terminal-Asp (rxn47146, EC 3.5.1.121)
- H2O + Protein-L-Ser-L-Asp <=> Proteins-With-N-Terminal-Asp + Proteins-With-C-Terminal-Ser (rxn48477)
Consumed in:
- Charged-LEU-tRNAs + Proteins-With-N-Terminal-Asp <=> LEU-tRNAs + N-terminal-L-leucyl-L-aspartyl-Protein (rxn43057, EC 2.3.2.29)
- Charged-ARG-tRNAs + Proteins-With-N-Terminal-Asp <=> ARG-tRNAs + L-arginyl-L-aspartyl-Peptides (rxn46797)